microRNA: hsa-miR-18a-3p
Species: Homo sapiens
Database: DIANA-TarBase

Experimentally supported targets (75):
ADAD2, METTL17, LY75, FOXN3, FOXO3, PRKX, UBB, TBL3, ELAVL1, MAFB, RPL28, PTP4A1, FLNB, ENSG00000165388, KLF6, SGK3, INO80D, CMBL, XPO4, FBXO41, SUMF2, SUCLA2, PSMB8, DUSP14, PHF10,
PAN2, CDC42EP3, COL4A1, BAIAP3, CDKN1A, HECTD2, MARCHF5, BAHD1, DLST, YOD1, SCAMP2, CELF1, LNPEP, SUN1, PPIA, NSD3, HEXA, DAZAP2, CSNK1D, DDX41, HNRNPUL1, ZNF106, CAST, EIF4B, IL2RG,
ACACA, TAF7, EGLN3, SHQ1, SAMD4B, NAP1L3, TUT1, MTR, RBPJ, EVL, ENPP2, TRIM38, SLC38A2, RLIM, ADAMTS17, BLOC1S1, ANO3, REG3G, MTF2, PARM1, NIN, SORL1, ZNF641, WNK1, VTI1A
